Pathway figure: PD-1/PD-L1 signaling and reprograming in T cells
Paper: Anti-PD-1/PD-L1 Therapy for Non-Small-Cell Lung Cancer: Toward Personalized Medicine and Combination Strategies. Hongshu Sui, et al. J Immunol Res. 2018;2018:6984948. PMC6109480, F1
Text mining of the figure suggests these Homo sapiens genes: APC, PTEN, LCK, LAT, MTOR, RASGRP1, GIP

Caption: Effect of PD-1/PD-L1 signaling on major signaling pathways and reprograming in T cells. Upon the stimulation of antigen, the MHC on the surface of APC could present antigens to the TCR and promote TCR/CD3 chains to phosphorylate, resulting in an activation and recruitment of Lck and Zap-70, which in turn lead to the phosphorylation of tyrosine motifs (ITAM) and initiation of the downstream signaling cascade of TCR. However, in the pathological state, the PD-1 bind to its ligand PD-L1 or PD-L2; the tyrosine phosphatase SHP-2 or SHP-1 can be recruited and bind to the ITSM sequence in the PD-1 cytoplasmic tail. An activation of PD-L/PD-L1 signaling PD-1 mediates the inhibition of the PI3K/Akt and Ras/MEK/Erk signaling pathway, resulting in the inhibition of T cell proliferation, protein synthesis, survival, and IL-2 production. APC: antigen-presenting cell; HLA: human leukocyte antigen; TCR: T cell receptor.
